MNXR195079: reaction in the MetaNetX namespace

Reaction: Enzyme-inhibitor complex (MNXM1099741) = Papain-like protease (MNXM1137389) + N-[4-oxo-2-(2H-tetrazol-5-yl)-1-benzopyran-8-yl]-4-(4-phenylbutoxy)benzamide (MNXM129903)
Not balanced or not checked.
Compounds:
- Enzyme-inhibitor complex (MNXM1099741; sabiorkM:30233)
- Papain-like protease (MNXM1137389; sabiorkM:31925)
- N-[4-oxo-2-(2H-tetrazol-5-yl)-1-benzopyran-8-yl]-4-(4-phenylbutoxy)benzamide (MNXM129903; chebi:94810), C27H23N5O4, charge 0, SMILES O=C1C=C(C2=NNN=N2)OC2=C1C=CC=C2NC(=O)C1=CC=C(OCCCCC2=CC=CC=C2)C=C1
EC numbers: 3.4.22.n14

The same reaction in each source database:
- SABIO-RK 15681: Papain-like protease + Pranlukast = Enzyme-inhibitor complex
